A compound

## Properties
Formula: C7H9N2O4R(C2H2NOR)n

## Reactions
L-Glutaminyl-peptide <=> this compound + Ammonia (R04058, EC 2.3.2.5)

This compound is 5-Oxoprolyl-peptide.
KEGG compound C02805
Also called: Pyroglutamyl-peptide; Pyrrolidone-carboxylyl-peptide; Pyrrolidone-carboxyl-peptide

## Comment
Generic compound in reaction hierarchy

## Cross-references
PubChem: 5755
